Inborn Errors of the Immune System Associated With Atopy
Inborn Errors of the Immune System Associated With Atopy. Ryan W. Nelson, et al. Front Immunol. 2022;13:860821. PMC9094424, F1

Disrupted barrier function and the atopic march. (A) Disrupted skin barrier through primary disorders of the skin or external factors enable allergen entry; uptake by dendritic cells in the presence of alarmin signals such as TSLP and IL-33 promotes dendritic cell maturation and migration to the draining LN. Genes noted in red indicate monogenic IEI affecting this pathway. (B) Dendritic cells present allergen-derived peptide:MHCII to naive CD4+ T cells to induce Th2 effector cells and Tfh cells that drive IgE responses to allergen. (C) A portion of Th2 cells traffic back to skin and permanently reside as tissue-resident memory cells to drive local inflammation through release of type 2 cytokines such as IL-4, -5, and -13 upon re-encountering allergen. (D) Systemic IL-33 from keratinocytes and IL-25 from intestinal tuft cells synergize to activate ILC2s, which in turn produce IL-4 and activate mast cell degranulation (anaphylaxis) in response to oral allergen exposure.

Text mining of the figure suggests these Homo sapiens genes: FLG, CDSN, DSG1, TSLP, IL33, CD4, IL25
